The interactions of p62 and the UPS, autophagy and ubiquitinated proteins
p62 links the autophagy pathway and the ubiqutin–proteasome system upon ubiquitinated protein degradation. Wei Jing Liu, et al. Cell Mol Biol Lett. 2016;21:29. PMC5415757, F1

The interactions of p62 and the UPS, autophagy and ubiquitinated proteins. Upon UPS inhibition, p62 is upregulated and phosphorylated on S405 and S409, which can facilitate the degradation of ubiquitinated cargoes via autophagy. p62 synthesis is induced by an increase in Nrf2 following UPS deficiency. The increased p62 competes with Nrf2 for Keap1, and then a p62–Keap1 complex selectively facilitates the ubiquitinated aggregate formation and creates a positive feedback loop with Nrf2. HDAC6 can be activated by the products in UPS (such as K63), but inhibited directly by p62. HDAC6 plays a critical role in ubiquitinated aggregate formation and autophagosome–lysosome fusion, while a ratio of p62 to HDAC6 maintains the homeostasis of autophagic process. Besides inhibiting the degradation of p62 and ubiquitinated proteins, a deficiency in autophagy also compromises UPS since the increased p62 delays ubiquitinated protein delivery to UPS for degradation. p62 overexpression increases the aggregation of ubiquitinated proteins and has a protective effect on cell survival, while p62 deletion exacerbates cell injury and relates to some diseases by either facilitating or damaging autophagic degradation dependent on the cell type

Automatic matches of the figure's words to Homo sapiens gene names (unchecked): HDAC6, HMBS, GTF2H1, SQSTM1, KHDRBS1, NUP62, DCTN4, GABPA, NFE2L2, COL1A1, COL1A2
